MNXR155890: DM CE5026

Reaction: 5-S-glutathionyl-L-DOPA (MNXM730975) [side 1] = 5-S-glutathionyl-L-DOPA (MNXM730975) [side 2]
Mass and charge balanced. Transport between compartments.
Compounds:
- 5-S-glutathionyl-L-DOPA (MNXM730975; biggM:CE5026), C19H25N4O10S, charge -1, SMILES [NH3+]C(CC1=CC(SC[C@H](NC(=O)CC[C@H]([NH3+])C(=O)[O-])C(=O)NCC(=O)[O-])=C(O)C(O)=C1)C(=O)[O-]

The same reaction in each source database:
- BiGG DM_CE5026_c (DM CE5026): 5-S-glutathionyl-L-DOPA [model boundary] = 5-S-glutathionyl-L-DOPA [cytosol]
- BiGG EX_CE5026_e (Exchange of 5-S-Glutathionyl-L-Dopa): 5-S-glutathionyl-L-DOPA [model boundary] = 5-S-glutathionyl-L-DOPA [extracellular]
